MNXR157247: Fatty-acid--CoA ligase (gamla)

Reaction: Gamma linolenic acid 183 + ATP + CoA = Gamma Linoyl CoA n C1836 9 12CoA + diphosphate + AMP
Not balanced or not checked.
Compounds:
- Gamma linolenic acid 183 (MNXM1092993; biggM:gamla)
- ATP (MNXM3; chebi:30616), C10H12N5O13P3, charge -4, SMILES NC1=NC=NC2=C1N=CN2[C@@H]1O[C@H](COP(=O)([O-])OP(=O)([O-])OP(=O)([O-])[O-])[C@@H](O)[C@H]1O
- CoA (MNXM727276; chebi:57287), C21H32N7O16P3S, charge -4, SMILES CC(C)(COP(=O)([O-])OP(=O)([O-])OC[C@H]1O[C@@H](N2C=NC3=C2N=CN=C3N)[C@H](O)[C@@H]1OP(=O)([O-])[O-])[C@@H](O)C(=O)NCCC(=O)NCCS
- Gamma Linoyl CoA n C1836 9 12CoA (MNXM1093045; biggM:glincoa)
- diphosphate (MNXM11; chebi:33019), HO7P2, charge -3, SMILES [H]OP(=O)([O-])OP(=O)([O-])[O-]
- AMP (MNXM728294; chebi:456215), C10H12N5O7P, charge -2, SMILES NC1=NC=NC2=C1N=CN2[C@@H]1O[C@H](COP(=O)([O-])[O-])[C@@H](O)[C@H]1O

The same reaction in each source database:
- BiGG FACOAL1 (Fatty-acid--CoA ligase (gamla)): AMP C10H12N5O7P + Diphosphate + Gamma Linoyl CoA  n C1836 9 12CoA  C39H60N7O17P3S = ATP C10H12N5O13P3 + Coenzyme A + Gamma linolenic acid  183  C18H29O2
